MARK4: pathway-derived functional interactions
Reactome functional interaction network. Organism: Homo sapiens.

MARK4 acts on [catalysis] RAB8A.
MARK4 is acted on by [activation] CAB39, SEPTIN2, STK11, STRADA, STRADB.
MARK4 is functionally linked, without direction, to [same complex, shared input] ACTR1A, AHI1, AKAP9, ALMS1, B9D1, B9D2, C2CD3, CC2D2A, CCP110, CDK1, CDK5RAP2, CEP131, CEP135, CEP152, CEP162, CEP164, CEP192, CEP250, CEP290, CEP41, CEP43, CEP57, CEP63, CEP70, CEP72, CEP76, CEP78, CEP83, CEP89, CEP97, CETN2, CKAP5, CLASP1, CNTRL, CPAP, CSNK1D, CSNK1E, DCTN1, DCTN2, DCTN3, DYNC1H1, DYNC1I2, DYNLL1, FBF1, HAUS1, HAUS2, HAUS3, HAUS4, HAUS5, HAUS6, HAUS7, HAUS8, HSP90AA1, IQCB1, KIF24, MAPRE1, MKS1, NDE1, NEDD1, NEK2, NINL, NPHP1, NPHP4, ODF2, OFD1, PAFAH1B1, PCM1, PCNT, PLK1, PLK4, PPP2R1A, PRKACA, PRKAR2B, RAB11A, RAB3IP, RPGRIP1L, SCLT1, SDCCAG8, SFI1, SSNA1, TCTN1, TCTN2, TCTN3, TMEM216, TMEM67, TTBK2, TUBA1A, TUBA4A, TUBB, TUBB4A, TUBB4B, TUBG1, YWHAE, YWHAG.